Drug: Bedaquiline fumarate (JAN/USAN)
KEGG drug D09873
Also called: Sirturo (TN)

## Properties
  Formula: C32H31BrN2O2. C4H4O4
  Exact mass: 670.1678
  Mol weight: 671.57

## Efficacy
  Antibacterial (tuberculostatic), ATP synthase inhibitor

## Diseases
  Pulmonary multi-drug resistant tuberculosis

## Targets
  ATP synthase subunit C

## Pathways of the targets
  Oxidative phosphorylation (ko00190)

## Metabolism
  Enzyme: CYP3A4

## Interactions
  Drug interaction

## Class
  Antibacterial
  DG01966  Antitubercular
  Metabolizing enzyme substrate
  DG01633  CYP3A/CYP3A4 substrate
  DG02913  CYP3A4 substrate

## Classification
  Anatomical Therapeutic Chemical (ATC) classification > J ANTIINFECTIVES FOR SYSTEMIC USE > J04 ANTIMYCOBACTERIALS > J04A DRUGS FOR TREATMENT OF TUBERCULOSIS > J04AK Other drugs for treatment of tuberculosis > J04AK05 Bedaquiline
  USP drug classification > Antimycobacterials > Antituberculars > Bedaquiline
  Therapeutic category of drugs in Japan > 6  Agents against pathologic organisms and parasites > 62  Chemotherapeutics > 622  Tuberculosis preparations > 6222  Isoniazids
  Drug groups > Antibacterial > DG01966  Antitubercular > DG00644  Bedaquiline
  Drug groups > Metabolizing enzyme substrate > DG01633  CYP3A/CYP3A4 substrate > DG02913  CYP3A4 substrate > DG00644  Bedaquiline
  Antimicrobials > Antibacterials > Other antibacterials > Membrane-bound ATP synthase inhibitor
  New drug approvals in the USA [br08319.html] > New molecular entities and new therapeutic biological products
  New drug approvals in Europe [br08329.html] > European public assessment reports (EPAR) authorised medicine
  New drug approvals in Japan [br08318.html] > Drugs with new active ingredients
  New drug approvals in the USA, Europe and Japan [br08328.html] > Approval dates by FDA, EMA and PMDA
  Drug metabolizing enzymes and transporters [br08309.html] > Drug metabolizing enzymes

## Comment
  Inhibit the membrane-bound ATP synthase of Mycobacterium tuberculosis.
  Treatment of tuberculosis
  Therapeutic category: 6222
  ATC code: J04AK05
  Chemical structure group: DG00644
  Product (DG00644): D09873<JP/US>

## Cross-references
  CAS: 845533-86-0
  PubChem: 135626628
  LigandBox: D09873
